MNXR135604: reaction in the MetaNetX namespace

Reaction: all-trans-zeaxanthin = thermozeaxanthin-13
Not balanced or not checked.
Compounds:
- all-trans-zeaxanthin (MNXM1364630; chebi:27547), C40H56O2, charge 0, SMILES CC1=C(/C=C/C(C)=C/C=C/C(C)=C/C=C/C=C(C)/C=C/C=C(C)/C=C/C2=C(C)C[C@@H](O)CC2(C)C)C(C)(C)C[C@H](O)C1
- thermozeaxanthin-13 (MNXM1372551; metacycM:CPD-19671), C59H90O8, charge 0, SMILES CC1=C(/C=C/C(C)=C/C=C/C(C)=C/C=C/C=C(C)/C=C/C=C(C)/C=C/C2=C(C)C[C@@H](OC3O[C@H](COC(=O)CCCCCCCCCC(C)C)[C@@H](O)[C@H](O)[C@H]3O)CC2(C)C)C(C)(C)C[C@H](O)C1

The same reaction in each source database:
- ModelSEED rxn07422: Zeaxanthin = Thermozeaxanthin-13
